SBML model, repository sybila/biodivine-boolean-models: Fgf pathway 12 06 2013

Drosophila genome encodes two FGF receptors, HTL (Heartless) and BTL (Breathless), which are required for the morphogenesis of different tissues. BTL is expressed in the tracheae, while HTL is expressed in embryonic mesoderm and was first identified because of its essential role in heart development. BTL ligand, BNL is encoded by the branchless gene (Sutherland et al 1996). THS (Thisbe) and PYR (Pyramus) function in a partially redundant fashion to activate heartless (htl). Upon ligand binding receptor dimerization triggers the canonical DRK/SOS/RAS/RAF/DSOR1/RL pathway. In contrast with other RTKs, Stumps is needed to trigger signal transduction (see Klint et al, 1995; Kouhara et al, 1997). Stumps is a cytoplasmic protein expressed in cells also expressing the FGF receptors. The presence of an ankyrin repeat, a coiled-coil structure and many tyrosines suggests that Stumps could bind SH2 domains of proteins such as DRK or CSW (Vincent et al 1998). As a result, DRK recruits the guanine nucleotide exchange factor SOS (Son of sevenless), which catalyzes the exchange of GDP bound to RAS for GTP. Activated RAS then promotes the activation of RAF (Pole hole), DSOR1, and eventually that of RL (Rolled). RL can activate transcription through the inactivation of transcriptional co-repressors such as Anterior Open (AOP), as well as through the activation of transcriptional activators such as PNT (Pointed, with two forms denote by suffixes P1 and P2) (O'Neill et al, 1994; Brunner et al, 1994). The negative regulator STY (Sprouty) acts downstream of SOS but upstream of RAS and RAF, by recruiting GAP1 and blocking the ability of DRK to bind to its positive effector. Our model enables the simulation of pathway responses to different ligand combinations. In this regard, we define four initial states to simulate different behavior of the pathway. The first initial state reproduces the signalling through the receptor HTL (bound by Pyr and Ths), the second initial state corresponds to the signalling through the receptor BTL, the third initial state corresponds to the involvement of the inhibitor Sprouty during signalling conditions and the fourth initial state corresponds to the absence of signalling (no ligands binding). Each of these initial states lead to a specific stable state representative of in vivo conditions.


Species
- Thisbe: symbol Ths; levels 0-1; fixed. For biological information see annotations for PYR.
- Pyramus: symbol Pyr; levels 0-1; fixed. THS (Thisbe) and PYR (Pyramus) are two FGF signalling molecules that presumably function in a redundant fashion to activate Htl (Heartless). The two genes exhibit dynamic expression patterns in tissues that influence the development of different mesoderm lineages, including the neurogenic ectoderm (early mesoderm spreading), muscle precursors (dorsal muscles, visceral muscles, and heart), hindgut (visceral musculature), and neuroblasts. The combination of ths and pyr expression profiles may produce a dynamic FGF activity gradient within the neurogenic ectoderm, guiding the spreading of the mes
- Heartless: symbol Htl; levels 0-1. HTL (Heartless, Drosophila FGF receptor) is initially expressed throughout the mesoderm of early embryos. Proper spreading of the mesoderm depends on FGF signalling. A signal from the ectoderm triggers the activity of HTL in the mesoderm, resulting in the activation of MAPK (Stathopoulos et al, 2004; Wilson et al, 2004; Gabay et al, 1997). Still in the mesoderm, FGF signalling provides a differentiation signal for heart cell precursors at the dorsal edge of the ectoderm (Michelson et al, 1998). In htl loss-of-funciton mutants, there is no spreading of the mesoderm (Shishido et al, 1997).
- Branchless: symbol Bnl; levels 0-1; fixed. BNL (Branchless) is an homolog of FGF essential for the morphogenesis of the trachea, air sacs, and male genital imaginal disc (Sutherland et al, 1996; Ahmad and Baker, 2002; Sato and Kornberg, 2002). During embryogenesis, BNL is expressed in a highly dynamic fashion in discrete epithelial cells of developing embryos.
- Breathless: symbol Btl; levels 0-1. BNL binding activates drosophila BTL (Breathless) FGF receptor and thereby controls the movement (branching) of the trachea (Sutherland et al, 1996). BTL is also important for the specification of a subset of the tracheal cell types (Wilson et al, 2004).
- downstream of FGFR (dof) or stumps: symbol stumps; levels 0-1. The intracellular protein Stumps (also called Heartbroken or Stumps) is essential for signal transduction by the Drosophila FGF receptors (Michelson et al, 1998; Vincent et al, 1998). Stumps physically interacts with the receptor (Battersby et al, 2003; Petit et al, 2004; Wilson et al, 2004). Stumps protein is only present in cells that express FGF receptors.
- Downstream of receptor kinase: symbol Drk; levels 0-1. DRK (Downstream of receptor kinase) is the homolog the adaptor molecule of Grb2. Normally, RAS can be activated by upstream receptor tyrosine kinases (RTKs) upon ligand binding when DRK recruits the guanine nucleotide exchange factor SOS, which catalyzes the exchange of GDP bound to RAS for GTP, thereby creating active RAS (Cabrita et al, 2003; Yan et al, 2009).
- Corkscrew: symbol Csw; levels 0-1; fixed. CSW (Corkscrew) is important for the FGF-dependent formation of heart precursors and the development of the tracheal system (Gabay et al 1997; Johnson Hamlet and Perkins, 2001; Perkins et al, 1996). Stumps is likely involved in the recruitment of CSW to the signalling complex (Petit et al, 2004; Wilson et al, 2004).
- Son of sevenless: symbol Sos; levels 0-1. SOS (Son of sevenless) is a guanine nucleotide-releasing factor that activates RAS, which subsequently recruits the protein kinase RAF to the plasma membrane (Cabrita et al, 2003; Han et al, 2009).
- raspberry: symbol Ras; levels 0-1. RAS is a molecular switch, cycling between an inactive GDP-bound and active GTP-bound form. RAS can be activated by upstream receptor tyrosine kinases (RTKs) upon ligand binding following the recruitment of SOS by DRK. RAS promotes the activation of RAF (Pole hole), DSOR1 and eventually of RL (Rolled). (Cabrita et al, 2003; Yan et al, 2009)
- small wing or PLCgamma: symbol PLCg; levels 0-1. PLCg (enzyme Phospholipase C) plays a crucial, inhibitory role in the transduction of FGF signalling (Thackeray et al, 1998; Salzer et al, 2010).
- GTPase-activating protein 1: symbol Gap1; levels 0-1. GTPase-activating protein 1 (GAP) protein stimulates the hydrolysis of GTP bound to RAS, thereby converting RAS into the GDP-bound, inactive state (Bourne et al, 1991). By recruiting GAP1 and/or blocking the ability of DRK to bind to its positive effectors, STY (Sprouty) prevents the formation of functional signalling complexes associated with the cytoplasmic domain of receptor tyrosine kinases (Casci et al, 1999).
- Sprouty: symbol Sty; levels 0-1; fixed. STY (Sprouty) inhibits receptor tyrosine kinase (RTK) signalling by intercepting essential elements of the RAS/RAF cascade through diverse mechanisms (Kim and Bar-Sagi, 2004). STY is an intracellular protein, associated with the inner surface of the plasma membrane.
- pole hole ou MAPKKK: symbol Raf; levels 0-1. Pole hole (RAF) is a critical effector of the small GTPase RAS in cells. GTP-RAS activates the kinase RAF. This initiates a kinase cascade in which RAF phosphorylates DSOR1 in the presence of KSR (scaffold protein Kinase Suppressor of RAS).
- connector enhancer of ksr: symbol Cnk; levels 0-1; fixed. CNK (Connector Enhancer of KSR) is required upstream of RAF (Therrien et al., 1998) for the control of various processes, including cell proliferation/survival, differentiation and migration (Therrien et al, 1998; Baonza et al, 2000; Cabernard and Affolter, 2005). CNK directly associates with the kinase domain of RAF via a short amino-acid sequence, called the RAF-interacting motif (RIM), and modulates RAF activity according to the FGF signalling status (Douziech et al., 2003; Laberge et al., 2005). Without FGF signal, CNK-bound RAF is inhibited by a second motif adjacent to the RIM, called th
- Src oncogene at 42A: symbol Src42; levels 0-1; fixed. SRC oncogene at 42A (SRC42) interacts with CNK and contributes to RAF activation (Simon et al, 1985; Takahashi et al, 1996, Laberge et al, 2005).
- Kinase suppressor of Ras: symbol Ksr; levels 0-1; fixed. Ksr (Inactive kinase suppressor of Ras) activity is required downstream of the Torso RTK during the development of the fly embryo extremities as well as downstream of EGFR and Sevenless RTKs during eye development (Therrien et al., 1995). Ksr is also essential for the development of the air sacs of the dorsal thorax of Drosophila, where its activity is required for EGFR-dependent cell proliferation and breathless (FGF-R)-dependent cell migration (Duchek et al, 2001; Cabernard and Affolter, 2005). Ksr is sequestered in the cytosol and in a compartment by binding to the protein IMP. Activated re
- Downstream of raf1 or Mek or MAPKK: symbol Dsor1; levels 0-1. Downstream of RAF1 (DSOR1) is the kinase which phosphorylates RL , which can then enters in the nucleus.
- Moleskin ou Importin-7: symbol Msk; levels 0-1; fixed. Moleskin (MSK) is a member of the importin superfamily of nuclear importers, which can bind directly to the nuclear pore complex (Gorlich et al, 1997; Jakel et al, 1999). MSK is tyrosine phosphorylated in response to growth factor stimulation of FGF signalling and physically binds Drosophila RL (Lorenzen et al, 2001). MSK is a General RL Nuclear Import Factor.
- Rolled: symbol Rl; levels 0-1. RL (Rolled) kinase is essential for the proper functioning of RAS signalling pathway. After phosphorylation by DSOR1 and translocation in the nucleus, RL phosphorylates PNT.
- Anterior Open: symbol Aop; levels 0-1. AOP (Anterior open) inhibits RTK targets genes. Direct phosphorylation of the transcriptional co-repressor AOP leads to its export from the nucleus and subsequent ubiquitin-mediated protein degradation (Rebay and Rubin et al, 1995).
- Pointed: symbol Pnt; levels 0-1. Drosophila FGF target genes are activated by phosphorylated PNTP2 Schweitzer and Shilo, 1997; Shiloh et al, 2003, 2005; Roignant et al, 2006; Yogev et al, 2008, Salzer et al, 2010.
- Target genes: symbol Targets; levels 0-1. An example of targets of FGF pathway during mesoderm development is the gene eve. BTL and Stumps are targets of PNT in Epithelial Branching Morphogenesis.

Logical rules
- Heartless: level 1 if Ths = 0 and Pyr = 1 or Ths = 1; otherwise 0
   inputs: Thisbe (activates), Pyramus (activates)
- Breathless: level 1 if Bnl = 1; otherwise 0
   inputs: Branchless (activates)
- downstream of FGFR (dof) or stumps: level 1 if Htl = 0 and Btl = 1 or Htl = 1; otherwise 0
   inputs: Heartless (activates), Breathless (activates)
- Downstream of receptor kinase: level 1 if stumps = 1 and Csw = 1; otherwise 0
   inputs: downstream of FGFR (dof) or stumps (activates), Corkscrew (activates)
- Son of sevenless: level 1 if Drk = 1; otherwise 0
   inputs: Downstream of receptor kinase (activates)
- raspberry: level 1 if Sos = 1 and Gap1 = 0 or Sos = 1 and Gap1 = 1 and Sty = 0; otherwise 0
   inputs: Son of sevenless (activates), GTPase-activating protein 1 (inhibits), Sprouty (inhibits)
- small wing or PLCgamma: level 1 if Drk = 1; otherwise 0
   inputs: Downstream of receptor kinase (activates)
- GTPase-activating protein 1: level 1 if PLCg = 1; otherwise 0
   inputs: small wing or PLCgamma (activates)
- pole hole ou MAPKKK: level 1 if Ras = 1 and Cnk = 1 and Src42 = 1 and Ksr = 1; otherwise 0
   inputs: raspberry (activates), connector enhancer of ksr (activates), Src oncogene at 42A (activates), Kinase suppressor of Ras (activates)
- Downstream of raf1 or Mek or MAPKK: level 1 if Raf = 1; otherwise 0
   inputs: pole hole ou MAPKKK (activates)
- Rolled: level 1 if Dsor1 = 1 and Msk = 1; otherwise 0
   inputs: Downstream of raf1 or Mek or MAPKK (activates), Moleskin ou Importin-7 (activates)
- Anterior Open: level 1 if Rl = 0; otherwise 0
   inputs: Rolled (inhibits)
- Pointed: level 1 if Rl = 1; otherwise 0
   inputs: Rolled (activates)
- Target genes: level 1 if Aop = 0 and Pnt = 1; otherwise 0
   inputs: Anterior Open (inhibits), Pointed (activates)